CIT3 (SGD:S000006205)
Organism: Saccharomyces cerevisiae S288C
Type: Gene Ontology causal activity model

Annotated activities:
- CIT3 has 2-methylcitrate synthase activity [direct assay: PMID 17570335]
- CIT3 has citrate synthase activity [mutant phenotype: PMID 17570335]
- CIT3 acts in tricarboxylic acid cycle [direct assay: PMID 17570335]
- CIT3 acts in propionate catabolic process [genetic interaction: PMID 17570335]
Other statements:
- CIT3 (located in mitochondrion) [high throughput direct assay: PMID 24769239]